Organism: Bacillus subtilis 168
Source: SubtiWiki

Genes in order:
1. comFA (BSU_35470): ATP-binding protein
2. comFB (BSU_35460): negative effector of motility
3. comFC (BSU_35450): ssDNA-binding protein
4. yvyF (BSU_35440): unknown
5. flgM (BSU_35430): anti-SigD
6. yvyG
7. flgK (BSU_35410): flagellar hook-filament junction proteins
8. flgL (BSU_35400): flagellar hook-filament junction proteins
9. yviE (BSU_35390): unknown
10. fliW (BSU_35380): flagellar assembly factor, CsrA antagonist
11. csrA (BSU_35370): RNA chaperone, motility regulator

Activated by: comK, degU
Repressed by: scoC
Sigma factor: sigA, sigD

Operon: comFA to csrA operon
